RHEA:46128: cholesterol + reduced [NADPH--hemoprotein reductase] + O2 = 4beta-hydroxycholesterol + oxidized [NADPH--hemoprotein reductase] + H2O + H(+)

Participants:
- cholesterol: CHEBI:16113; formula C27H46O, charge 0; SMILES CC(C)CCC[C@@H](C)[C@H]1CC[C@H]2[C@@H]3CC=C4C[C@@H](O)CC[C@]4(C)[C@H]3CC[C@]12C
- reduced [NADPH--hemoprotein reductase]: GENERIC:11964; reactive part FMNH2 (CHEBI:57618)
- O2 [dioxygen]: CHEBI:15379; formula O2, charge 0; SMILES O=O
- 4beta-hydroxycholesterol [4β-hydroxycholesterol]: CHEBI:85778; formula C27H46O2, charge 0; SMILES CC(C)CCC[C@@H](C)[C@H]1CC[C@H]2[C@@H]3CC=C4[C@@H](O)[C@@H](O)CC[C@]4(C)[C@H]3CC[C@]12C
- oxidized [NADPH--hemoprotein reductase]: GENERIC:11965; reactive part FMN (CHEBI:58210)
- H2O [water]: CHEBI:15377; formula H2O, charge 0; SMILES O
- H(+) [hydron]: CHEBI:15378; formula H, charge 1; SMILES [H+]
Reaction SMILES (left to right): [H][C@@]12C/C=C3/C[C@@H](O)CC[C@]3(C)[C@@]1([H])CC[C@@]1(C)[C@@]2([H])CC[C@]1([H])[C@H](C)CCCC(C)C.CC1=C(C)C=C2C(=C1)NC1=C(NC(=O)NC1=O)N2C[C@H](O)[C@H](O)[C@H](O)COP(=O)([O-])[O-].O=O>>[H][C@@]12C/C=C3/[C@@H](O)[C@@H](O)CC[C@]3(C)[C@@]1([H])CC[C@@]1(C)[C@@]2([H])CC[C@]1([H])[C@H](C)CCCC(C)C.CC1=C(C)C=C2C(=C1)/N=C1/C(=O)[N-]C(=O)N=C1N2C[C@H](O)[C@H](O)[C@H](O)COP(=O)([O-])[O-].[H]O[H].[H+]
Status: approved, chemically balanced.

Enzymes curated in Swiss-Prot (1 proteins, 1 organisms):
- Homo sapiens (Human): CYP3A4, Cytochrome P450 3A4 (P08684; physiological direction left-to-right; experimental; PMID:21576599)

Literature: PMID:11514559, PMID:21576599, PMID:12077124
